MNXR162928: DTDP-4-dehydrorhamnose reductase

Reaction: DTDP-4-dehydro-beta-L-rhamnose + NADPH = dTDP-beta-L-rhamnose + NADP(+)
Not balanced or not checked.
Compounds:
- DTDP-4-dehydro-beta-L-rhamnose (MNXM1092932; biggM:dtdprham)
- NADPH (MNXM738702; chebi:57783), C21H26N7O17P3, charge -4, SMILES NC(=O)C1=CN([C@@H]2O[C@H](COP(=O)([O-])OP(=O)([O-])OC[C@H]3O[C@@H](N4C=NC5=C4N=CN=C5N)[C@H](OP(=O)([O-])[O-])[C@@H]3O)[C@@H](O)[C@H]2O)C=CC1
- dTDP-beta-L-rhamnose (MNXM1106112; chebi:57510), C16H24N2O15P2, charge -2, SMILES CC1=CN([C@H]2C[C@H](O)[C@@H](COP(=O)([O-])OP(=O)([O-])O[C@H]3O[C@@H](C)[C@H](O)[C@@H](O)[C@H]3O)O2)C(=O)NC1=O
- NADP(+) (MNXM5; chebi:58349), C21H25N7O17P3, charge -3, SMILES NC(=O)C1=CC=C[N+]([C@@H]2O[C@H](COP(=O)([O-])OP(=O)([O-])OC[C@H]3O[C@@H](N4C=NC5=C4N=CN=C5N)[C@H](OP(=O)([O-])[O-])[C@@H]3O)[C@@H](O)[C@H]2O)=C1

The same reaction in each source database:
- BiGG TDPDRR_2 (DTDP-4-dehydrorhamnose reductase): DTDP-L-rhamnose + Nicotinamide adenine dinucleotide phosphate = H+ + Nicotinamide adenine dinucleotide phosphate - reduced + DTDP-4-dehydro-beta-L-rhamnose
